acetate formation from acetyl-CoA II

Organism: Mus musculus
Source: MouseCyc (gene list; steps from MetaCyc)

Identifier: PWY-5535
Synonyms: acetic acid formation from acetyl-CoA II
Pathway class: Fermentation to Acetate
Expected taxonomic range: Fornicata; Amoebozoa; Opisthokonta; Bacteria; Archaea
References: PMID 681067, 11409546, 15556705, 21941, 9119024, 8830684, 8257282, 3141385, 13076, 15326192, 8557109, 8885873, 3090435, 9501211, 421954

Summary (from the reference record of this pathway):
General Background

Acetate production from acetyl-CoA can occur via several distinct pathways, which are found in different organisms.

Many eubacteria produce acetate from acetyl CoA via a two-step pathway in which acetyl phosphate occurs as an intermediate (see acetate formation from acetyl-CoA I) [PMID 21941]. The second reaction, catalyzed by acetate kinase, results in the generation of ATP from ADP.

In archea [PMID 8830684], some eubacteria (such as Selenomonas ruminantium [Michel90]), and amitochondriate protists (such as Entamoeba histolytica [PMID 13076] and Giardia intestinalis [PMID 8557109]) acetate is produced from acetyl CoA in a single step via the enzyme acetate-CoA ligase (ADP-forming). In this process, the formation of acetate from acetyl CoA concomitantly produces ATP from ADP (see acetate formation from acetyl-CoA II).

A third pathway ( acetate formation from acetyl-CoA III (succinate)) is found in a diverse group of organisms, which includes the hydrogenosome-containing trichomonads (such as Tritrichomonas suis and Trichomonas vaginalis [PMID 3090435]), some anaerobic fungi (such as Neocallimastix sp. LM-2[PMID 8257282]), the parasitic helminth Fasciola hepatica [PMID 681067, 421954, 8885873] and the trypanosomatides [PMID 9501211, 15326192]. Theser organisms produce acetate from acetyl CoA by acetyl:succinate CoA-transferase (ASCT), an enzyme that transfers the CoA group from acetyl-CoA to succinate, producing succinyl-CoA. succinyl-CoA is restored to succinate by succinyl-CoA synthetase, a TCA cycle enzyme that generates ATP from ADP.

About This Pathway

The thermophilic archaeon Pyrococcus furiosus is a strict anaerobe, capable of utilizing pyruvate, sugars and complex organic compounds as carbon and energy sources. When sulfur is available, the organism uses it as an electron acceptor for anaerobic respiration. When sulfur is not available, it can grow by fermentation of peptides, carbohydrates, and pyruvate.

Pyrococcus furiosus employs a modified glycolytic pathway for the catabolism of sugars, as shown in the pathway glycolysis V (Pyrococcus) [PMID 8830684, 9119024]. acetyl-CoA is converted to acetate in a single step, catalyzed by the enzyme acetate-CoA ligase (ADP-forming). In most other organisms, this conversion is catalyzed in two steps, via acetyl phosphate.

The same pathway has also been described in halophilic archaea, including Haloarcula marismortui [PMID 15556705], Halococcus saccharolyticus, Haloferax volcanii and Halorubrum saccharovorum [PMID 11409546]. When these organisms grow on glucose they form acetate in a reaction catalyzed by acetate-CoA ligase (ADP-forming). The acetate is excreted into the medium. In stationary phase the cells consume the excreted acetate, in a pathway that involves its conversion back to acetyl-CoA. This reverse reaction is not catalyzed by acetate-CoA ligase (ADP-forming), but by acetyl-CoA synthetase (AMP-forming) (see acetate conversion to acetyl-CoA) [PMID 11409546].

Similar pathways from pyruvate to acetate have also been described in the eukaryotic human parasite Entamoeba histolytica [PMID 13076], and in the eubacterium Selenomonas ruminantium [PMID 3141385].

Reactions in order:
1. phosphate + acetyl-CoA + ADP <=> coenzyme A + acetate + ATP (EC 6.2.1.13; ACETATE--COA-LIGASE-ADP-FORMING-RXN)

Genes (1): Acsl1
